Organism: Homo sapiens
Source: miRTarBase
Content: experimentally tested microRNA to target interactions; genes are those of the organism named

Weak evidence from HITS-CLIP, PMID 19536157 (7):
- KBTBD11 (kelch repeat and BTB domain containing 11)
- LIF (LIF interleukin 6 family cytokine)
- PRDM12 (PR/SET domain 12)
- PYROXD1 (pyridine nucleotide-disulphide oxidoreductase domain 1)
- SETBP1 (SET binding protein 1)
- TFAP2B (transcription factor AP-2 beta)
- TRAF1 (TNF receptor associated factor 1)

Weak evidence from HITS-CLIP, PMID 21572407 (1):
- FANCC (FA complementation group C)

Weak evidence from HITS-CLIP, PMID 23313552 (2):
- PAX4 (paired box 4)
- UHMK1 (U2AF homology motif kinase 1)

Weak evidence from HITS-CLIP, PMID 23824327 (7):
AGTRAP, ATXN1, MKLN1, RAET1E, SATB2, XIAP, ZNF587B

Weak evidence from HITS-CLIP, PMID 24906430 (2):
- MATCAP1 (microtubule associated tyrosine carboxypeptidase 1)
- SPRY4 (sprouty RTK signaling antagonist 4)

Weak evidence from HITS-CLIP, PMID 27418678 (3):
CCP110 MRPS23 PSMB9

Weak evidence from PAR-CLIP, PMID 20371350 (6):
CCDC14, KNSTRN, VAV3, IMPG1, PHGDH, LPP

Weak evidence from PAR-CLIP, PMID 21572407 (2):
- CHAC1 (ChaC glutathione specific gamma-glutamylcyclotransferase 1)
- YOD1 (YOD1 deubiquitinase)

Weak evidence from PAR-CLIP, PMID 22012620 (3):
C18orf32, CCT5, OPRL1

Weak evidence from PAR-CLIP, PMID 22100165 (2):
- CXXC4 (CXXC finger protein 4)
- PFN4 (profilin family member 4)

Weak evidence from PAR-CLIP, PMID 22291592 (2):
- APOL2 (apolipoprotein L2)
- GCK (glucokinase)

Weak evidence from PAR-CLIP, PMID 23446348 (3):
- C9orf40 (chromosome 9 open reading frame 40)
- FEM1B (fem-1 homolog B)
- ZNF417 (zinc finger protein 417)

Weak evidence from PAR-CLIP, PMID 23592263 (15):
- BEND4 (BEN domain containing 4)
- GBA1 (glucosylceramidase beta 1)
- GRK2 (G protein-coupled receptor kinase 2)
- KLHL21 (kelch like family member 21)
- KPNA2 (karyopherin subunit alpha 2)
- MAP3K2 (mitogen-activated protein kinase kinase kinase 2)
- MEIS3P1 (Meis homeobox 3 pseudogene 1)
- MT1E (metallothionein 1E)
- PGAM4 (phosphoglycerate mutase family member 4)
- PSMA7 (proteasome 20S subunit alpha 7)
- SLC25A36 (solute carrier family 25 member 36)
- THBS1 (thrombospondin 1)
- VPS4A (vacuolar protein sorting 4 homolog A)
- ZBTB5 (zinc finger and BTB domain containing 5)
- ZNF24 (zinc finger protein 24)

Weak evidence from PAR-CLIP, PMID 24398324 (1):
ZNF460

Weak evidence from PAR-CLIP, PMID 26701625 (9):
HLA-C ITPRID2 NUCB1 PGAM1 REXO1 RHOA RUSF1 TMEM127 WDR82

Weak evidence from PAR-CLIP, PMID 27292025 (3):
PRRC2C, RAB42, SLC2A5

microRNA: hsa-miR-6733-3p
